Carbon Fiber
Mus musculus, Comparative Toxicogenomics Database, MeSH D000077482

Carbon Fiber results in increased mutagenesis of gene:
- Kras (PMID 24213921)
